MNXR147575: diacylglycerol kinase (ATP)

Reaction: 1,2-Diacyl-sn-glycerol 3-phosphate + ADP = H(+) + ATP + 1,2-Diacyl-sn-glycerol
Mass and charge balanced.
Compounds:
- 1,2-Diacyl-sn-glycerol 3-phosphate (MNXM1107827; sabiorkM:3006), C5H7O8P*2, charge 0, SMILES [*]C(=O)OCC(COP(=O)(O)O)OC([*])=O
- ADP (MNXM40333; chebi:456216), C10H12N5O10P2, charge -3, SMILES NC1=NC=NC2=C1N=CN2[C@@H]1O[C@H](COP(=O)([O-])OP(=O)([O-])[O-])[C@@H](O)[C@H]1O
- H(+) (MNXM1; mnx:PROTON), H, charge 1, SMILES [H+]
- ATP (MNXM3; chebi:30616), C10H12N5O13P3, charge -4, SMILES NC1=NC=NC2=C1N=CN2[C@@H]1O[C@H](COP(=O)([O-])OP(=O)([O-])OP(=O)([O-])[O-])[C@@H](O)[C@H]1O
- 1,2-Diacyl-sn-glycerol (MNXM738563; sabiorkM:2130), C5H6O5*2, charge 0, SMILES [*]C(=O)OCC(CO)OC([*])=O
EC numbers: 2.7.1.107 (diacylglycerol kinase (ATP))

The same reaction in each source database:
- SABIO-RK 2211: ATP + 1,2-Diacyl-sn-glycerol = ADP + 1,2-Diacyl-sn-glycerol 3-phosphate
